an L-tyrosyl-[L-tyrosyl-carrier protein] (cpd48975) in ModelSEED biochemistry

formula C23H36N4O10PR2S, charge 1; SMILES *[NH2+][C@@H](COP(=O)([O-])OCC(C)(C)[C@@H](O)C(=O)NCCC(=O)NCCSC(=O)[C@@H]([NH3+])Cc1ccc(O)cc1)C(*)=O

MetaCyc Tyr-Tyrosyl-Carrier-Proteins

Formed in:
- (L-tryrosyl)adenylate + a holo-[L-tyrosyl-carrier protein] <=> AMP + H+ + an L-tyrosyl-[L-tyrosyl-carrier protein] (rxn57802)
- ATP + L-Tyrosine + a holo-[L-tyrosyl-carrier protein] <=> PPi + AMP + an L-tyrosyl-[L-tyrosyl-carrier protein] (rxn58273)